Causal activity model. Organism: Homo sapiens.

1. L-lactate dehydrogenase (NAD+) activity, enabled by LDHA [PMID 34381247]
   output: (S)-lactate [PMID 34381247]
   part of: lactate metabolic process [PMID 34381247]
2. peptide lactyltransferase (ATP-dependent) activity, enabled by AARS1 [PMID 38653238]
   input: TP53 [PMID 38653238]; (S)-lactate [PMID 38653238]
   part of: negative regulation of signal transduction by p53 class mediator [PMID 38653238]
   directly negatively regulates (-) step 3 (TP53 molecular condensate scaffold activity) [PMID 38653238]
3. molecular condensate scaffold activity, enabled by TP53 [PMID 38653238]
   occurs in: nucleus [PMID 14963330, PMID 16322561]
   part of: DNA damage response, signal transduction by p53 class mediator [PMID 15149599, PMID 20160708]
   directly positively regulates (+) step 4 (TP53 DNA-binding transcription factor activity, RNA polymerase II-specific) [PMID 38653238]
4. DNA-binding transcription factor activity, RNA polymerase II-specific, enabled by TP53 [PMID 34381247]
   occurs in: nucleus [PMID 14963330, PMID 16322561]
   part of: DNA damage response, signal transduction by p53 class mediator [PMID 15149599, PMID 20160708]

Gene products: AARS1, LDHA, TP53

Model: AARS1 mediates lactylation and inactivation of p53/TP53 (Human).